3-O-(beta-D-GalNAc-(1->4)-beta-D-GlcA-(1->3)-beta-D-Gal-(1->3)-beta-D-Gal-(1->4)-beta-D-Xyl)-L-seryl-[protein] (cpd42296) in ModelSEED biochemistry

Formed in:
- UDP-GalNAc + 3-O-(beta-D-GlcA-(1->3)-beta-D-Gal-(1->3)-beta-D-Gal-(1->4)-beta-D-Xyl)-L-seryl-[protein] <=> UDP + H+ + 3-O-(beta-D-GalNAc-(1->4)-beta-D-GlcA-(1->3)-beta-D-Gal-(1->3)-beta-D-Gal-(1->4)-beta-D-Xyl)-L-seryl-[protein] (rxn49550)
Consumed in:
- UDPglucuronate + 3-O-(beta-D-GalNAc-(1->4)-beta-D-GlcA-(1->3)-beta-D-Gal-(1->3)-beta-D-Gal-(1->4)-beta-D-Xyl)-L-seryl-[protein] <=> UDP + H+ + 3-O-(beta-D-GlcA-(1->3)-beta-D-GalNAc-(1->4)-beta-D-GlcA-(1->3)-beta-D-Gal-(1->3)-beta-D-Gal-(1->4)-beta-D-Xyl)-L-seryl-[protein] (rxn49546)